Organism: Mus musculus

Ligands in cell-cell communication lists:
- Oit1: listed by NicheNet v1; predicted
- Pkd1 (Polycystin-1): listed by NicheNet v1; predicted

Receptor: Pkd2
Protein name: Polycystin-2